Reaction: Acetyl-CoA + L-Malate <-> Acetate + L-Malyl-CoA (SABIO-RK)

Acetobacter aceti: succinyl-CoA:acetate CoA-transferase (EC 2.8.3.18).
  L-Malate + Acetyl-CoA => L-Malyl-CoA + Acetate; rate law Michaelis-Menten; recombinant; pH 8, 25 °C; kcat/Km(L-Malate) 39 M^-1 s^-1, kcat 0.74 s^-1, Km(L-Malate) 0.019 M, concentration(Acetyl-CoA) 0.001 M
  L-Malate + Acetyl-CoA => L-Malyl-CoA + Acetate; rate law Michaelis-Menten; recombinant; pH 8, 25 °C; Km(L-Malate) 0.02 M, kcat/Km(L-Malate) 40 M^-1 s^-1, concentration(Acetyl-CoA) 0.001 M, kcat 0.8 s^-1